# 6-acetamido-2-oxohexanoate amidohydrolase
KEGG reaction R04174

## Equation
6-Acetamido-2-oxohexanoate + H2O <=> Acetate + 6-Amino-2-oxohexanoate

## Compounds
H2O (C00001, H2O)
Acetate (C00033, C2H4O2)
6-Amino-2-oxohexanoate (C03239, C6H11NO3)
6-Acetamido-2-oxohexanoate (C05548, C8H13NO4)

## Substrate-product pairs
6-Amino-2-oxohexanoate / 6-Acetamido-2-oxohexanoate (RC00096)
Acetate / 6-Acetamido-2-oxohexanoate (RC00300)

## Pathways
Lysine degradation (map00310)
Metabolic pathways (map01100)

## Enzymes
acyl-lysine deacylase (EC 3.5.1.17)
